Gibberellin A15 open lactone (cpd08658) in ModelSEED biochemistry

formula C20H26O5, charge -2, mass 346.0; SMILES C=C1C[C@]23C[C@H]1CC[C@H]2[C@]1(CO)CCC[C@@](C)(C(=O)[O-])[C@H]1[C@@H]3C(=O)[O-]; InChIKey TZGXVFYTKTWKCU-CXXOJBQZSA-L

Synonyms: GA15 (open lactone form); GA15; gibberellin A15 (open lactone form); gibberellin A15

KEGG C11860; MetaCyc CPD1F-97; ChEBI 143956

Formed in:
- O2 + 2-Oxoglutarate + Gibberellin A12 => CO2 + Succinate + Gibberellin A15 open lactone (rxn04195, EC 1.14.11.-, 1.14.11.12)
- O2 + 2 H+ + Gibberellin A12 + 2 reduced [2Fe-2S]-[ferredoxin] <=> H2O + Gibberellin A15 open lactone + 2 oxidized [2Fe-2S]-[ferredoxin] (rxn55079)
Consumed in:
- O2 + 2-Oxoglutarate + Gibberellin A15 open lactone => H2O + CO2 + Succinate + Gibberellin A24 (rxn04196, EC 1.14.11.-, 1.14.11.12)
- Gibberellin A15 open lactone <=> Gibberellin A44 diacid (rxn04203)
- Gibberellin A15 open lactone => Gibberellin A37 open lactone (rxn04207)
- O2 + 2-Oxoglutarate + Gibberellin A15 open lactone => CO2 + Succinate + Gibberellin A37 open lactone (rxn24166, EC 1.14.11.-)
- O2 + 2-Oxoglutarate + Gibberellin A15 open lactone => CO2 + Succinate + H+ + Gibberellin A24 (rxn31001)
- O2 + 2 H+ + Gibberellin A15 open lactone + 2 reduced [2Fe-2S]-[ferredoxin] <=> 2 H2O + Gibberellin A24 + 2 oxidized [2Fe-2S]-[ferredoxin] (rxn55080)